atrasentan
Type: synthetic organic, approved drug

Targets:
ETA receptor [EDNRA] (antagonist, selective; pA2 9.2; human; PMID 8632312)
ETA receptor [EDNRA] (antagonist, selective; pKi 10.5; human; PMID 8632312, 8676339)
ETB receptor [EDNRB] (antagonist; pKi 6.9; human; PMID 8676339)